N-Acetylputrescine (cpd01758) in ModelSEED biochemistry

formula C6H15N2O, charge 1, mass 131.0; SMILES CC(=O)NCCCC[NH3+]; InChIKey KLZGKIDSEJWEDW-UHFFFAOYSA-O

Synonyms: 4-acetamidobutan-1-aminium; N-acetylputrescinium cation; N-acetylputrescinium(1+); monoacetylputrescine

KEGG C02714; MetaCyc CPD-569; ChEBI 58263; BiGG aprut

Formed in:
- Acetyl-CoA + Putrescine <=> CoA + H+ + N-Acetylputrescine (rxn00855, EC 2.3.1.57)
- H2O + O2 + N1-Acetylspermidine => H2O2 + 3-Aminopropanal + N-Acetylputrescine (rxn09878, EC 1.5.3.11)
- N-Acetylputrescine [inside] <=> N-Acetylputrescine [outside] (rxn31941)
Consumed in:
- H2O + N-Acetylputrescine <=> Acetate + Putrescine (rxn00857, EC 3.5.1.62)
- H2O + O2 + N-Acetylputrescine => NH3 + H2O2 + N4-Acetylaminobutanal (rxn02826, EC 1.4.3.4)
- H2O + O2 + N-Acetylputrescine => H2O2 + 4-Aminobutanal + 3-Aminopropanal (rxn13146)